Text mining of the figure suggests these Homo sapiens genes: CD36, FAT1, STING1, CGAS, IRF3, RELA, SYT1, GORASP1, WNK1, CD40, ARHGEF7, ASCC1, H3P40, CHUK, IKBKB, IKBKG, IKBKE, TBK1, NFKB1

Caption: cGAS-STING signaling pathway. When bacteria and viruses invade, or high sugar is ingested, or lipid accumulation occurs in liver cells, or when cells are damaged (including damaged mtDNA), DNA fragments accumulate in the cytoplasm. The cGAS recognizes cytoplasmic long DNA fragments and catalyzes the synthesis of 2 ′ 3 ′ - cyclic GMP cAMP (cGAMP). CGAMP binds to the dimer of STING located on the endoplasmic reticulum (ER) membrane, causing oligomerization of STING. This leads to the incorporation of STING into the shell protein complex II (COPII) vesicles, initiating the transport of STING from the ER to the Golgi apparatus and the ER Golgi apparatus. STING activates serine/TBK1, which in turn phosphorylates IRF3. Phosphorylated IRF3 then activates the expression of IFN-I in the nucleus. The activation of STING also leads to the activation of NF-κB and the formation of autophagosomes through non classical mechanisms. NF-κB activation promotes the expression of pro-inflammatory cytokines, ultimately leading to the degradation of STING in autophagosomes and lysosomes
Paper: Exploring the pathogenesis of MAFLD from an immunological perspective: from the perspective of the cGAS/STING/NF-κB signaling pathway. Ruiyuan Tian, et al. Front Immunol. 2025;16(NA). PMC12515839, F1
Pathway figure: cGAS-STING signaling pathway
